EC 2.1.1.313: 25S rRNA (uracil2634-N3)-methyltransferase (BRENDA)
Reaction: S-adenosyl-L-methionine + uracil2634 in 25S rRNA = S-adenosyl-L-homocysteine + N3-methyluracil2634 in 25S rRNA
Class: Transferases > Transferring one-carbon groups > Methyltransferases
Synonyms: BMT5, YIL096C

Protein in Saccharomyces cerevisiae: BMT5 (P40493) [Sharma 2014]
Natural substrates and products in Saccharomyces cerevisiae: S-adenosyl-L-methionine + uracil2634 in 25S rRNA -> S-adenosyl-L-homocysteine + N3-methyluracil2634 in 25S rRNA [Sharma 2014]
Function in Saccharomyces cerevisiae: malfunction (loss of bmt5 does not impair the growth of the cells at 30°C, 37°C and 19°C on YPD media. The loss of bmt5 does not exhibit any hypersensitivity to paromomycin and anisomycin. The absence of the N3-methyluracil2634 modification does not disturb ribosomal stoichiometry and affect translation) [Sharma 2014]
Localisation in Saccharomyces cerevisiae: nucleolus [Sharma 2014]
Cloning in Saccharomyces cerevisiae: plasmid pSH26 carrying N terminal 6xHis-Smt3tagged Bmt5, is constructed using pPK591 by gap repair. For overexpression, BL21 (DE3) cells are transformed with isolated plasmids and grown in LB medium containing 100 mg/ml ampicillin at 37°C to an OD600 of 0.6 [Sharma 2014]
Purification in Saccharomyces cerevisiae: His-tagged enzyme is purified by Nickel-NTA metal affinity chromatography [Sharma 2014]
Names used in Saccharomyces cerevisiae: BMT5 [Sharma 2014]; YIL096C (locus name) [Sharma 2014]

Protein in Saccharomyces cerevisiae ATCC 204508: BMT5 (P40493) [Sharma 2014]
Natural substrates and products in Saccharomyces cerevisiae ATCC 204508: S-adenosyl-L-methionine + uracil2634 in 25S rRNA -> S-adenosyl-L-homocysteine + N3-methyluracil2634 in 25S rRNA [Sharma 2014]

References:
[Sharma 2014] Sharma, S.; Yang, J.; Duettmann, S.; Watzinger, P.; Koetter, P.; Entian, K.D. Identification of novel methyltransferases, Bmt5 and Bmt6, responsible for the m3U methylations of 25S rRNA in Saccharomyces cerevisiae (2014), Nucleic Acids Res., 42, 3246-3260.